Schematic diagram showing the central role of the BMP6-HJV-SMAD signaling pathway in hepcidin regulation and the proposed interaction with other hepcidin regulators
Hemojuvelin and bone morphogenetic protein (BMP) signaling in iron homeostasis. Amanda B. Core, et al. Front Pharmacol. 2014;5:104. PMC4026703, F1

Schematic diagram showing the central role of the BMP6-HJV-SMAD signaling pathway in hepcidin regulation and the proposed interaction with other hepcidin regulators. BMP6 binds to the BMP type I and type II receptors (BMPR) and the co-receptor HJV to increase phosphorylation of SMAD1, SMAD5, and SMAD8 proteins (SMAD1/5/8), which translocate to the nucleus to increase hepcidin transcription. Numerous other hepcidin regulators have been identified, many of which are proposed to intersect with the central BMP6/HJV/SMAD pathway at various levels as shown. Proposed iron-mediated hepcidin regulators are shown in yellow, inflammatory mediators in blue, iron deficiency mediators in purple, and anemia mediators in red. Abbreviations: TFR2, transferrin receptor 2; IL6, interleukin 6, sHJV, soluble hemojuvelin, TWSG1, twisted gastrulation 1, GDF15, growth and differentiation factor 15, TMPRSS6, transmembrane serine proteinase 6, EGF, epidermal growth factor, HGF, hepatocyte growth factor, mTOR, mammalian target of rapamycin.

Candidate Homo sapiens genes, from OCR of the figure and alias matching: BMP6, TWSG1, HJV, TMPRSS6, HFE, GDF15, TFR2, SMAD5, SMAD1, EGF, HGF, MTOR
Candidate Mus musculus genes, from OCR of the figure and alias matching: Bmp6, Twsg1, Hjv, Tmprss6, Hfe, Gdf15, Tfr2, Smad5, Smad1, Egf, Hgf, Il6, Mtor, ras
